Ankrah2021 - Genome scale metabolic model of Drosophila gut microbe Lactobacillus plantarum (BioModels MODEL2002040006): Glutamine biosynthesis
Organism: Lactiplantibacillus plantarum
1 reaction and 1 gene.

1. Glutamine synthetase, EC 6.3.1.2
   ATP + L-Glutamate + Ammonium => ADP + L-Glutamine + H+ + Phosphate  (cytoplasm)
   Genes: LpDm1_2922